# C1QTNF5
Organism: Homo sapiens
Protein name: Complement C1q tumor necrosis factor-related protein 5

Receptors in cell-cell communication lists:
- MFRP (Membrane frizzled-related protein): listed by Baccin 2019 (via LIANA), CellTalkDB, Cellinker (via LIANA), ConnectomeDB2025, LIANA consensus, LRdb, NicheNet v2, OmniPath ligrecextra, Ramilowski 2015, iTALK; inferred from the human pair; literature supported; PMID 21810984, 12944416, 24531000, 16600989, 17122143
- ADIPOR1 (Adiponectin receptor protein 1): listed by ConnectomeDB2025; inferred from the human pair; PMID 21836066